Caption: The Simple Wnt/β-catenin pathway involving CEMIP. The Wnt signals will be captured by Frizzled receptors, then they are passed to β-catenin after forming complex with DSH. Over-expression of CEMIP will emphasize this formation and stimulate movement of DSH-Wnt complex towards nucleus. Also, the expression of nucleus-settled β-catenin positively induce the expression of CEMIP. Once bond to TCF complex, the transcription of small secreted protein would be started. Besides, CEMIP also stimulated the ITR3 leading the increase of Ca2+, which was also one of the Wnt signaling factor leading to intracellular ions disordered.
Paper: Central Role of CEMIP in Tumorigenesis and Its Potential as Therapeutic Target. Li Li, et al. J Cancer. 2017;8(12):2238-2246. PMC5560141, F1
Pathway figure: Simple Wnt/Beta-catenin pathway involving CEMIP
